Sec61alpha-CollagenIV-Hsp47 complex
Organism: Mus musculus
Source: CORUM 5.0

Subunits:
- Col4a1
- Sec61a1
- Serpinh1